Pathway: tetrahydrofolate interconversion
Organism: Aquifex aeolicus (strain VF5)

Class: One-carbon metabolism

Member: Bifunctional protein FolD, gene folD (aq_1898), UniProt O67736, EC 1.5.1.5, 3.5.4.9
  (6R)-5,10-methylene-5,6,7,8-tetrahydrofolate + NADP(+) = (6R)-5,10-methenyltetrahydrofolate + NADPH [RHEA:22812]
  (6R)-5,10-methenyltetrahydrofolate + H2O = (6R)-10-formyltetrahydrofolate + H(+) [RHEA:23700]
  Evidence for the pathway: by sequence model
Member: Serine hydroxymethyltransferase, gene glyA (aq_479), UniProt O66776, EC 2.1.2.1
  (6R)-5,10-methylene-5,6,7,8-tetrahydrofolate + glycine + H2O = (6S)-5,6,7,8-tetrahydrofolate + L-serine [RHEA:15481]
  Cofactors: pyridoxal 5'-phosphate
  Location: Cytoplasm
  Function: Catalyzes the reversible interconversion of serine and glycine with tetrahydrofolate (THF) serving as the one-carbon carrier. This reaction serves as the major source of one-carbon groups required for the biosynthesis of purines, thymidylate, methionine, and other important biomolecules. Also exhibits THF-independent aldolase activity toward beta-hydroxyamino acids, producing glycine and aldehydes, via a retro-aldol mechanism.
  Evidence for the pathway: by sequence model
Member: 5,10-methylenetetrahydrofolate reductase, gene metF (aq_1429), UniProt O67422, EC 1.5.1.54
  (6R)-5,10-methylene-5,6,7,8-tetrahydrofolate + NADH + H(+) => (6S)-5-methyl-5,6,7,8-tetrahydrofolate + NAD(+) [RHEA:19821]
  Cofactors: FAD
  Function: Catalyzes the NADH-dependent reduction of 5,10-methylenetetrahydrofolate to 5-methyltetrahydrofolate. Is required to provide the methyl group necessary for methionine synthetase to convert homocysteine to methionine; the methyl group is given by 5-methyltetrahydrofolate.
